One subsystem of Curated model of A. baumannii ATCC 19606 (BioModels MODEL2406250008), a genome-scale metabolic model of Acinetobacter baumannii ATCC 19606 = CIP 70.34 = JCM 6841: 1 reaction and 2 genes.

reaction | equation | compartment | EC | gene rule | PMID
(2R,3S)-3-isopropylmalate hydro-lyase (2-isopropylmaleate-forming) | alpha-Isopropylmalate <-> (2R,3S)-3-Isopropylmalate | cytoplasm | 4.2.1.33 | PROKKA_00711 and PROKKA_00712 | -

Subsystem: 2-Oxocarboxylic acid metabolism; rn01230 Biosynthesis of amino acids